Curated chemical-gene interactions, Comparative Toxicogenomics Database (part 3 of 7)
Organism: Homo sapiens

- [the compound co-treated with Ozone] results in increased expression of FAM50B mRNA (PMID 32699268)
- [the compound co-treated with Ozone] results in increased expression of FAM53B mRNA (PMID 32699268)
- [the compound co-treated with Ozone] results in increased oxidation of FANCD2 mRNA (PMID 32699268)
- [the compound co-treated with Ozone] results in increased oxidation of FARSA mRNA (PMID 32699268)
- [the compound co-treated with Ozone] results in increased expression of FAS mRNA (PMID 32699268)
- [the compound co-treated with Ozone] results in increased expression of FASN mRNA (PMID 32699268)
- [the compound co-treated with Ozone] results in increased expression of FASTK mRNA (PMID 32699268)
- [the compound co-treated with Ozone] results in increased oxidation of FAT1 mRNA (PMID 32699268)
- [the compound co-treated with Ozone] results in increased oxidation of FBN2 mRNA (PMID 32699268)
- [the compound co-treated with Ozone] results in increased oxidation of FBXL19 mRNA (PMID 32699268)
- [the compound co-treated with Ozone] results in decreased expression of FBXL4 mRNA (PMID 32699268)
- [the compound co-treated with Ozone] results in increased oxidation of FBXL6 mRNA (PMID 32699268)
- [the compound co-treated with Ozone] results in decreased expression of and results in increased oxidation of FBXO3 mRNA (PMID 32699268)
- [the compound co-treated with Ozone] results in increased oxidation of FBXO36 mRNA (PMID 32699268)
- [the compound co-treated with Ozone] affects the expression of and affects the oxidation of FDFT1 mRNA (PMID 32699268)
- [the compound co-treated with Ozone] results in decreased expression of FDFT1 protein (PMID 32699268)
- [the compound co-treated with Ozone] results in decreased expression of FERMT1 mRNA (PMID 32699268)
- [the compound co-treated with Ozone] results in increased oxidation of FERMT2 mRNA (PMID 32699268)
- [the compound co-treated with Ozone] results in increased expression of FGD4 mRNA (PMID 32699268)
- [the compound co-treated with Ozone] results in decreased expression of FGF2 mRNA (PMID 32699268)
- [the compound co-treated with Ozone] affects the expression of FGFR1 mRNA (PMID 32699268)
- [the compound co-treated with Ozone] results in increased oxidation of FGFRL1 mRNA (PMID 32699268)
- [the compound co-treated with Ozone] results in increased expression of FILIP1L mRNA (PMID 32699268)
- [the compound co-treated with Ozone] results in increased expression of FIRRM mRNA (PMID 32699268)
- [the compound co-treated with Ozone] results in increased oxidation of FKRP mRNA (PMID 32699268)
- [the compound co-treated with Ozone] results in decreased expression of and results in increased oxidation of FKTN mRNA (PMID 32699268)
- [the compound co-treated with Ozone] results in increased oxidation of FLAD1 mRNA (PMID 32699268)
- [the compound co-treated with Ozone] results in increased oxidation of FLII mRNA (PMID 32699268)
- [the compound co-treated with Ozone] results in increased expression of and results in increased oxidation of FLOT2 mRNA (PMID 32699268)
- [the compound co-treated with Ozone] results in decreased expression of FLRT3 mRNA (PMID 32699268)
- [the compound co-treated with Ozone] results in decreased expression of FN1 mRNA (PMID 32699268)
- [the compound co-treated with Ozone] results in increased oxidation of FN3KRP mRNA (PMID 32699268)
- [the compound co-treated with Ozone] results in increased oxidation of FNBP1L mRNA (PMID 32699268)
- [the compound co-treated with Ozone] results in increased oxidation of FNIP1 mRNA (PMID 32699268)
- [the compound co-treated with Ozone] results in increased oxidation of FNTA mRNA (PMID 32699268)
- [the compound co-treated with Ozone] results in decreased expression of and results in increased oxidation of FOCAD mRNA (PMID 32699268)
- [the compound co-treated with Ozone] affects the expression of FOS mRNA (PMID 32699268)
- [the compound co-treated with Ozone] results in decreased expression of FOXK1 mRNA (PMID 32699268)
- [the compound co-treated with Ozone] results in decreased expression of FOXP1 mRNA (PMID 32699268)
- [the compound co-treated with Ozone] results in increased oxidation of FPGS mRNA (PMID 32699268)
- [the compound co-treated with Ozone] results in increased oxidation of FRMD6 mRNA (PMID 32699268)
- [the compound co-treated with Ozone] results in increased oxidation of FSBP mRNA (PMID 32699268)
- [the compound co-treated with Ozone] results in decreased expression of FSD1L mRNA (PMID 32699268)
- [the compound co-treated with Ozone] results in decreased expression of and results in increased oxidation of FTH1 mRNA (PMID 32699268)
- [the compound co-treated with Ozone] results in increased oxidation of FTO mRNA (PMID 32699268)
- [the compound co-treated with Ozone] results in decreased expression of FUS mRNA (PMID 32699268)
- [the compound co-treated with Ozone] results in decreased expression of FYCO1 mRNA (PMID 32699268)
- [the compound co-treated with Ozone] results in increased oxidation of FZD3 mRNA (PMID 32699268)
- [the compound co-treated with Ozone] results in increased oxidation of FZR1 mRNA (PMID 32699268)
- [the compound co-treated with Ozone] results in decreased expression of G3BP1 mRNA (PMID 32699268)
- [the compound co-treated with Ozone] results in increased expression of GAA mRNA (PMID 32699268)
- [the compound co-treated with Ozone] results in increased expression of GABBR1 mRNA (PMID 32699268)
- [the compound co-treated with Ozone] results in increased oxidation of GABPA mRNA (PMID 32699268)
- [the compound co-treated with Ozone] results in increased expression of GALNT2 mRNA (PMID 32699268)
- [the compound co-treated with Ozone] results in increased oxidation of GANAB mRNA (PMID 32699268)
- [the compound co-treated with Ozone] results in increased oxidation of GAPVD1 mRNA (PMID 32699268)
- [the compound co-treated with Ozone] results in increased oxidation of GARNL3 mRNA (PMID 32699268)
- [the compound co-treated with Ozone] results in increased expression of GAS6 mRNA (PMID 32699268)
- [the compound co-treated with Ozone] results in increased oxidation of GATB mRNA (PMID 32699268)
- [the compound co-treated with Ozone] results in increased oxidation of GATD3 mRNA (PMID 32699268)
- [the compound co-treated with Ozone] results in decreased expression of GBA2 mRNA (PMID 32699268)
- [the compound co-treated with Ozone] results in increased oxidation of GBE1 mRNA (PMID 32699268)
- [the compound co-treated with Ozone] results in increased expression of GCC2 mRNA (PMID 32699268)
- [the compound co-treated with Ozone] affects the expression of GCH1 mRNA (PMID 32699268)
- [the compound co-treated with Ozone] results in increased oxidation of GCHFR mRNA (PMID 32699268)
- [the compound co-treated with Ozone] results in increased oxidation of GDE1 mRNA (PMID 32699268)
- [the compound co-treated with Ozone] results in increased oxidation of GDF6 mRNA (PMID 32699268)
- [the compound co-treated with Ozone] results in increased oxidation of GDI2 mRNA (PMID 32699268)
- [the compound co-treated with Ozone] results in increased oxidation of GET3 mRNA (PMID 32699268)
- [the compound co-treated with Ozone] results in decreased expression of GFM1 mRNA (PMID 32699268)
- [the compound co-treated with Ozone] results in increased oxidation of GFUS mRNA (PMID 32699268)
- [the compound co-treated with Ozone] results in increased expression of GGA3 mRNA (PMID 32699268)
- [the compound co-treated with Ozone] results in increased expression of GGT5 mRNA (PMID 32699268)
- [the compound co-treated with Ozone] results in decreased expression of and results in increased oxidation of GIGYF2 mRNA (PMID 32699268)
- [the compound co-treated with Ozone] results in increased oxidation of GLDC mRNA (PMID 32699268)
- [the compound co-treated with Ozone] results in increased oxidation of GLE1 mRNA (PMID 32699268)
- [the compound co-treated with Ozone] results in decreased expression of GLG1 mRNA (PMID 32699268)
- [the compound co-treated with Ozone] results in increased oxidation of GLS mRNA (PMID 32699268)
- [the compound co-treated with Ozone] results in increased oxidation of GLUL mRNA (PMID 32699268)
- [the compound co-treated with Ozone] results in increased oxidation of GMPR2 mRNA (PMID 32699268)
- [the compound co-treated with Ozone] results in increased oxidation of GNA12 mRNA (PMID 32699268)
- [the compound co-treated with Ozone] results in decreased expression of GNAS mRNA (PMID 32699268)
- [the compound co-treated with Ozone] results in increased oxidation of GNB1 mRNA (PMID 32699268)
- [the compound co-treated with Ozone] results in increased oxidation of GNB2 mRNA (PMID 32699268)
- [the compound co-treated with Ozone] results in decreased expression of GNL2 mRNA (PMID 32699268)
- [the compound co-treated with Ozone] results in increased expression of GNL3 mRNA (PMID 32699268)
- [the compound co-treated with Ozone] results in increased oxidation of GNPAT mRNA (PMID 32699268)
- [the compound co-treated with Ozone] results in increased oxidation of GOLGA4 mRNA (PMID 32699268)
- [the compound co-treated with Ozone] results in increased oxidation of GOLGA8A mRNA (PMID 32699268)
- [the compound co-treated with Ozone] results in increased expression of GOLGA8B mRNA (PMID 32699268)
- [the compound co-treated with Ozone] results in increased oxidation of GOLPH3 mRNA (PMID 32699268)
- [the compound co-treated with Ozone] results in increased oxidation of GOLT1B mRNA (PMID 32699268)
- [the compound co-treated with Ozone] results in increased oxidation of GON4L mRNA (PMID 32699268)
- [the compound co-treated with Ozone] results in decreased expression of GOPC mRNA (PMID 32699268)
- [the compound co-treated with Ozone] results in decreased expression of and results in increased oxidation of GORASP2 mRNA (PMID 32699268)
- [the compound co-treated with Ozone] results in increased expression of GOSR2 mRNA (PMID 32699268)
- [the compound co-treated with Ozone] results in increased oxidation of GOT2 mRNA (PMID 32699268)
- [the compound co-treated with Ozone] results in increased expression of GPATCH2L mRNA (PMID 32699268)
- [the compound co-treated with Ozone] results in decreased expression of and results in increased oxidation of GPBP1 mRNA (PMID 32699268)
- [the compound co-treated with Ozone] results in increased oxidation of GPR108 mRNA (PMID 32699268)
- [the compound co-treated with Ozone] results in decreased expression of GPR161 mRNA (PMID 32699268)
- [the compound co-treated with Ozone] results in increased oxidation of GPS1 mRNA (PMID 32699268)
- [the compound co-treated with Ozone] results in decreased expression of GRAMD1B mRNA (PMID 32699268)
- [the compound co-treated with Ozone] results in increased oxidation of GRAMD2B mRNA (PMID 32699268)
- [the compound co-treated with Ozone] results in decreased expression of GRB10 mRNA (PMID 32699268)
- [the compound co-treated with Ozone] results in increased expression of GRB7 mRNA (PMID 32699268)
- [the compound co-treated with Ozone] results in increased oxidation of GRK6 mRNA (PMID 32699268)
- [the compound co-treated with Ozone] results in increased oxidation of GRN mRNA (PMID 32699268)
- [the compound co-treated with Ozone] results in increased expression of GSE1 mRNA (PMID 32699268)
- [the compound co-treated with Ozone] results in increased oxidation of GTF2F1 mRNA (PMID 32699268)
- [the compound co-treated with Ozone] results in decreased expression of GTF2H3 mRNA (PMID 32699268)
- [the compound co-treated with Ozone] results in decreased expression of GTF3C2 mRNA (PMID 32699268)
- [the compound co-treated with Ozone] results in increased oxidation of GTPBP10 mRNA (PMID 32699268)
- [the compound co-treated with Ozone] results in increased expression of and results in increased oxidation of GTPBP2 mRNA (PMID 32699268)
- [the compound co-treated with Ozone] results in increased expression of and results in increased oxidation of GUCD1 mRNA (PMID 32699268)
- [the compound co-treated with Ozone] results in decreased expression of GUF1 mRNA (PMID 32699268)
- [the compound co-treated with Ozone] results in increased oxidation of GUK1 mRNA (PMID 32699268)
- [the compound co-treated with Ozone] results in increased expression of and results in increased oxidation of GUSB mRNA (PMID 32699268)
- [the compound co-treated with Ozone] results in increased oxidation of GYS1 mRNA (PMID 32699268)
- [the compound co-treated with Ozone] results in increased expression of H1-3 mRNA (PMID 32699268)
- [the compound co-treated with Ozone] results in increased expression of H2AC6 mRNA (PMID 32699268)
- [the compound co-treated with Ozone] results in increased expression of H2BC11 mRNA (PMID 32699268)
- [the compound co-treated with Ozone] results in increased oxidation of H3-3B mRNA (PMID 32699268)
- [the compound co-treated with Ozone] results in increased expression of H3C11 mRNA (PMID 32699268)
- [the compound co-treated with Ozone] results in increased expression of H3C4 mRNA (PMID 32699268)
- [the compound co-treated with Ozone] results in increased expression of H4C9 mRNA (PMID 32699268)
- [the compound co-treated with Ozone] results in increased oxidation of HACD3 mRNA (PMID 32699268)
- [the compound co-treated with Ozone] results in increased oxidation of HACL2 mRNA (PMID 32699268)
- [the compound co-treated with Ozone] results in increased oxidation of HADHA mRNA (PMID 32699268)
- [the compound co-treated with Ozone] results in decreased expression of HAPSTR1 mRNA (PMID 32699268)
- [the compound co-treated with Ozone] results in decreased expression of HARS1 mRNA (PMID 32699268)
- [the compound co-treated with Ozone] results in increased oxidation of HARS2 mRNA (PMID 32699268)
- [the compound co-treated with Ozone] results in increased oxidation of HAUS1 mRNA (PMID 32699268)
- [the compound co-treated with Ozone] results in decreased expression of HAUS2 mRNA (PMID 32699268)
- [the compound co-treated with Ozone] results in decreased expression of HBEGF mRNA (PMID 32699268)
- [the compound co-treated with Ozone] results in increased oxidation of HBS1L mRNA (PMID 32699268)
- [the compound co-treated with Ozone] results in decreased expression of HDAC5 mRNA (PMID 32699268)
- [the compound co-treated with Ozone] results in increased expression of and results in increased oxidation of HDAC6 mRNA (PMID 32699268)
- [the compound co-treated with Ozone] results in increased oxidation of HDAC7 mRNA (PMID 32699268)
- [the compound co-treated with Ozone] results in increased expression of HDDC2 mRNA (PMID 32699268)
- [the compound co-treated with Ozone] results in increased expression of HDDC3 mRNA (PMID 32699268)
- [the compound co-treated with Ozone] results in increased oxidation of HEATR5A mRNA (PMID 32699268)
- [the compound co-treated with Ozone] results in increased oxidation of HECTD2 mRNA (PMID 32699268)
- [the compound co-treated with Ozone] results in increased oxidation of HELLS mRNA (PMID 32699268)
- [the compound co-treated with Ozone] results in decreased expression of HELZ mRNA (PMID 32699268)
- [the compound co-treated with Ozone] results in decreased expression of HERC2 mRNA (PMID 32699268)
- [the compound co-treated with Ozone] results in decreased expression of HEXB mRNA (PMID 32699268)
- [the compound co-treated with Ozone] results in increased oxidation of HGS mRNA (PMID 32699268)
- [the compound co-treated with Ozone] results in increased oxidation of HIBADH mRNA (PMID 32699268)
- [the compound co-treated with Ozone] results in increased expression of HIC2 mRNA (PMID 32699268)
- [the compound co-treated with Ozone] affects the expression of and affects the oxidation of HIF1A mRNA (PMID 32699268)
- [the compound co-treated with Ozone] results in increased oxidation of HIKESHI mRNA (PMID 32699268)
- [the compound co-treated with Ozone] results in increased oxidation of HIP1R mRNA (PMID 32699268)
- [the compound co-treated with Ozone] results in decreased expression of HIPK2 mRNA (PMID 32699268)
- [the compound co-treated with Ozone] results in increased expression of HIVEP3 mRNA (PMID 32699268)
- [the compound co-treated with Ozone] results in increased oxidation of HLA-C mRNA (PMID 32699268)
- [the compound co-treated with Ozone] results in decreased expression of HMBS mRNA (PMID 32699268)
- [the compound co-treated with Ozone] results in increased expression of HMGA1 mRNA (PMID 32699268)
- [the compound co-treated with Ozone] results in increased expression of HMGB3 mRNA (PMID 32699268)
- [the compound co-treated with Ozone] results in increased oxidation of HMGN1 mRNA (PMID 32699268)
- [the compound co-treated with Ozone] results in decreased expression of HMGXB4 mRNA (PMID 32699268)
- [the compound co-treated with Ozone] results in decreased expression of HMMR mRNA (PMID 32699268)
- [the compound co-treated with Ozone] results in increased oxidation of HNRNPA1 mRNA (PMID 32699268)
- [the compound co-treated with Ozone] results in decreased expression of and results in increased oxidation of HNRNPAB mRNA (PMID 32699268)
- [the compound co-treated with Ozone] results in increased expression of and results in increased oxidation of HNRNPC mRNA (PMID 32699268)
- [the compound co-treated with Ozone] results in increased expression of HNRNPDL mRNA (PMID 32699268)
- [the compound co-treated with Ozone] results in decreased expression of and results in increased oxidation of HNRNPH1 mRNA (PMID 32699268)
- [the compound co-treated with Ozone] results in decreased expression of HNRNPL mRNA (PMID 32699268)
- [the compound co-treated with Ozone] results in decreased expression of HNRNPU mRNA (PMID 32699268)
- [the compound co-treated with Ozone] results in increased oxidation of HNRNPUL1 mRNA (PMID 32699268)
- [the compound co-treated with Ozone] results in decreased expression of and results in increased oxidation of HPSE mRNA (PMID 32699268)
- [the compound co-treated with Ozone] results in increased oxidation of HRAS mRNA (PMID 32699268)
- [the compound co-treated with Ozone] results in increased expression of and results in increased oxidation of HSD17B4 mRNA (PMID 32699268)
- [the compound co-treated with Ozone] results in increased oxidation of HSF1 mRNA (PMID 32699268)
- [the compound co-treated with Ozone] results in increased expression of HSP90AA1 mRNA (PMID 32699268)
- [the compound co-treated with Ozone] results in increased expression of HSPA1B mRNA (PMID 32699268)
- [the compound co-treated with Ozone] results in increased expression of HSPA8 mRNA (PMID 32699268)
- [the compound co-treated with Ozone] results in increased expression of HSPA9 mRNA (PMID 32699268)
- [the compound co-treated with Ozone] results in increased oxidation of HSPBP1 mRNA (PMID 32699268)
- [the compound co-treated with Ozone] results in increased expression of HSPE1-MOB4 mRNA (PMID 32699268)
- [the compound co-treated with Ozone] results in increased expression of HTRA2 mRNA (PMID 32699268)
- [the compound co-treated with Ozone] results in decreased expression of HUWE1 mRNA (PMID 32699268)
- [the compound co-treated with Ozone] results in increased oxidation of HYOU1 mRNA (PMID 32699268)
- [the compound co-treated with Ozone] results in increased expression of IAH1 mRNA (PMID 32699268)
- [the compound co-treated with Ozone] results in increased oxidation of IER2 mRNA (PMID 32699268)
- [the compound co-treated with Ozone] results in decreased expression of IER3 mRNA (PMID 32699268)
- [the compound co-treated with Ozone] results in decreased expression of IFIH1 mRNA (PMID 32699268)
- [the compound co-treated with Ozone] results in increased oxidation of IFITM2 mRNA (PMID 32699268)
- [the compound co-treated with Ozone] results in increased oxidation of IFNGR1 mRNA (PMID 32699268)
- [the compound co-treated with Ozone] results in increased oxidation of IFNGR2 mRNA (PMID 32699268)
- [the compound co-treated with Ozone] results in decreased expression of IFRD1 mRNA (PMID 32699268)
- [the compound co-treated with Ozone] results in increased oxidation of IFRD2 mRNA (PMID 32699268)
- [the compound co-treated with Ozone] results in increased oxidation of IFT122 mRNA (PMID 32699268)
- [the compound co-treated with Ozone] results in increased expression of IFT80 mRNA (PMID 32699268)
- [the compound co-treated with Ozone] results in decreased expression of IGSF9 mRNA (PMID 32699268)
- [the compound co-treated with Ozone] results in decreased expression of and results in increased oxidation of IKBKB mRNA (PMID 32699268)
- [the compound co-treated with Ozone] results in increased oxidation of IKBKG mRNA (PMID 32699268)
- [the compound co-treated with Ozone] results in decreased expression of IL17RC mRNA (PMID 32699268)
- [the compound co-treated with Ozone] results in increased oxidation of IL20RB mRNA (PMID 32699268)
- [the compound co-treated with Ozone] results in increased oxidation of ING5 mRNA (PMID 32699268)
- [the compound co-treated with Ozone] results in decreased expression of INHBA mRNA (PMID 32699268)
- [the compound co-treated with Ozone] results in increased expression of INPP1 mRNA (PMID 32699268)
- [the compound co-treated with Ozone] results in increased oxidation of INPP5B mRNA (PMID 32699268)
- [the compound co-treated with Ozone] results in increased oxidation of INTS10 mRNA (PMID 32699268)
- [the compound co-treated with Ozone] results in increased oxidation of INTS11 mRNA (PMID 32699268)
- [the compound co-treated with Ozone] results in increased oxidation of INTS13 mRNA (PMID 32699268)
- [the compound co-treated with Ozone] results in increased expression of and results in increased oxidation of INTS14 mRNA (PMID 32699268)
- [the compound co-treated with Ozone] results in increased oxidation of INTS4 mRNA (PMID 32699268)
- [the compound co-treated with Ozone] results in decreased expression of INTS6 mRNA (PMID 32699268)
- [the compound co-treated with Ozone] affects the expression of INTS8 mRNA (PMID 32699268)
- [the compound co-treated with Ozone] results in increased expression of IP6K1 mRNA (PMID 32699268)
- [the compound co-treated with Ozone] results in decreased expression of and results in increased oxidation of IPO5 mRNA (PMID 32699268)
- [the compound co-treated with Ozone] results in increased oxidation of IPO8 mRNA (PMID 32699268)
- [the compound co-treated with Ozone] results in increased expression of IQSEC1 mRNA (PMID 32699268)
- [the compound co-treated with Ozone] results in increased expression of IRAK4 mRNA (PMID 32699268)
- [the compound co-treated with Ozone] results in increased oxidation of IREB2 mRNA (PMID 32699268)
- [the compound co-treated with Ozone] results in increased expression of IRF3 mRNA (PMID 32699268)
- [the compound co-treated with Ozone] results in decreased expression of IRGQ mRNA (PMID 32699268)
- [the compound co-treated with Ozone] results in increased oxidation of IRX4 mRNA (PMID 32699268)
- [the compound co-treated with Ozone] results in increased expression of and results in increased oxidation of IST1 mRNA (PMID 32699268)
- [the compound co-treated with Ozone] results in increased expression of ITGA10 mRNA (PMID 32699268)
- [the compound co-treated with Ozone] results in decreased expression of ITGA3 mRNA (PMID 32699268)
- [the compound co-treated with Ozone] results in increased oxidation of ITGA6 mRNA (PMID 32699268)
- [the compound co-treated with Ozone] results in decreased expression of and results in increased oxidation of ITGAV mRNA (PMID 32699268)
- [the compound co-treated with Ozone] results in increased oxidation of ITGB2 mRNA (PMID 32699268)
- [the compound co-treated with Ozone] results in increased oxidation of ITGB4 mRNA (PMID 32699268)
- [the compound co-treated with Ozone] results in increased oxidation of ITGB5 mRNA (PMID 32699268)
- [the compound co-treated with Ozone] results in decreased expression of ITGB8 mRNA (PMID 32699268)
- [the compound co-treated with Ozone] results in decreased expression of ITPKB mRNA (PMID 32699268)
- [the compound co-treated with Ozone] results in decreased expression of ITPRIP mRNA (PMID 32699268)
- [the compound co-treated with Ozone] results in decreased expression of ITPRIPL2 mRNA (PMID 32699268)
- [the compound co-treated with Ozone] results in decreased expression of JAG1 mRNA (PMID 32699268)
- [the compound co-treated with Ozone] results in increased oxidation of JMJD6 mRNA (PMID 32699268)
- [the compound co-treated with Ozone] results in increased oxidation of JRK mRNA (PMID 32699268)
- [the compound co-treated with Ozone] results in decreased expression of JUN mRNA (PMID 32699268)
- [the compound co-treated with Ozone] results in decreased expression of KANK2 mRNA (PMID 32699268)
- [the compound co-treated with Ozone] results in decreased expression of KANSL2 mRNA (PMID 32699268)
- [the compound co-treated with Ozone] results in increased oxidation of KAT5 mRNA (PMID 32699268)
- [the compound co-treated with Ozone] results in decreased expression of and results in increased oxidation of KAT6A mRNA (PMID 32699268)
- [the compound co-treated with Ozone] results in decreased expression of KAT7 mRNA (PMID 32699268)
- [the compound co-treated with Ozone] results in decreased expression of KBTBD8 mRNA (PMID 32699268)
- [the compound co-treated with Ozone] results in decreased expression of KCNQ1OT1 mRNA (PMID 32699268)
- [the compound co-treated with Ozone] results in increased oxidation of KCTD10 mRNA (PMID 32699268)
- [the compound co-treated with Ozone] results in increased oxidation of KCTD17 mRNA (PMID 32699268)
- [the compound co-treated with Ozone] results in increased expression of KCTD20 mRNA (PMID 32699268)
- [the compound co-treated with Ozone] results in increased oxidation of KCTD5 mRNA (PMID 32699268)
- [the compound co-treated with Ozone] results in increased oxidation of KCTD9 mRNA (PMID 32699268)
- [the compound co-treated with Ozone] results in increased oxidation of KDELR1 mRNA (PMID 32699268)
- [the compound co-treated with Ozone] results in decreased expression of KDM2A mRNA (PMID 32699268)
- [the compound co-treated with Ozone] results in increased oxidation of KDM4C mRNA (PMID 32699268)
- [the compound co-treated with Ozone] results in increased oxidation of KDM5D mRNA (PMID 32699268)
- [the compound co-treated with Ozone] results in increased oxidation of KHDC4 mRNA (PMID 32699268)
- [the compound co-treated with Ozone] results in increased oxidation of KHNYN mRNA (PMID 32699268)
- [the compound co-treated with Ozone] results in increased oxidation of KIAA0753 mRNA (PMID 32699268)
- [the compound co-treated with Ozone] results in increased oxidation of KIAA0930 mRNA (PMID 32699268)
- [the compound co-treated with Ozone] results in increased oxidation of KIAA1191 mRNA (PMID 32699268)
- [the compound co-treated with Ozone] results in decreased expression of KIAA1671 mRNA (PMID 32699268)
- [the compound co-treated with Ozone] results in increased oxidation of KIAA2013 mRNA (PMID 32699268)
- [the compound co-treated with Ozone] results in increased oxidation of KIDINS220 mRNA (PMID 32699268)
- [the compound co-treated with Ozone] results in decreased expression of and results in increased oxidation of KIF13A mRNA (PMID 32699268)
- [the compound co-treated with Ozone] results in increased oxidation of KIF18B mRNA (PMID 32699268)
- [the compound co-treated with Ozone] results in decreased expression of KIF23 mRNA (PMID 32699268)
- [the compound co-treated with Ozone] results in increased oxidation of KIF2A mRNA (PMID 32699268)
- [the compound co-treated with Ozone] results in increased oxidation of KIFBP mRNA (PMID 32699268)
- [the compound co-treated with Ozone] results in increased oxidation of KIZ mRNA (PMID 32699268)
- [the compound co-treated with Ozone] results in increased oxidation of KLC1 mRNA (PMID 32699268)
- [the compound co-treated with Ozone] results in increased oxidation of KLF16 mRNA (PMID 32699268)
- [the compound co-treated with Ozone] results in decreased expression of KLF5 mRNA (PMID 32699268)
- [the compound co-treated with Ozone] results in decreased expression of KLF6 mRNA (PMID 32699268)
- [the compound co-treated with Ozone] results in increased oxidation of KLHDC4 mRNA (PMID 32699268)
- [the compound co-treated with Ozone] results in decreased expression of KLHL13 mRNA (PMID 32699268)
- [the compound co-treated with Ozone] results in decreased expression of and results in increased oxidation of KLHL21 mRNA (PMID 32699268)
- [the compound co-treated with Ozone] results in increased expression of KLHL42 mRNA (PMID 32699268)
- [the compound co-treated with Ozone] results in increased oxidation of KMT5B mRNA (PMID 32699268)
- [the compound co-treated with Ozone] results in increased oxidation of KNSTRN mRNA (PMID 32699268)

Compound: Volatile Organic Compounds (MeSH D055549)
